Organism: Homo sapiens
Source: CORUM
Cell line: LNCaP cells
Purification: coimmunoprecipitation; chromatin immunoprecipitation assay
Reference: PMID 16079795

Subunits (2):
- AR (androgen receptor): Androgen receptor
- KDM1A (lysine demethylase 1A): Lysine-specific histone demethylase 1A

Complex: AR-KDM1A complex
Interaction of androgen receptor with Kdm1a (Lsd1) relieves repressive histone marks by demethylation of histone H3 at lysine 9 (H3-K9), thereby leading to de-repression of androgen receptor target genes.
Synonyms: AR-LSD1 complex
Functions: nucleus; histone H3K4 demethylase activity; response to testosterone; positive regulation of DNA-templated transcription; cellular response to steroid hormone stimulus
Drugs: Using gene expression experiments in LNCaP cells, it was shown that (the non-FDA approved drug) Metribolone (R1881) increases the transcription activity of the Ar-Kdm1a complex (PMID: 16079795).
